Reaction: H(+) + beta-D-ribofuranose + 7-methylxanthine = 7-methylxanthosine + H2O
Mass and charge balanced.
Compounds:
- H(+) (MNXM1; mnx:PROTON), H, charge 1, SMILES [H+]
- beta-D-ribofuranose (MNXM3548; chebi:47002), C5H10O5, charge 0, SMILES OC[C@H]1O[C@@H](O)[C@H](O)[C@@H]1O
- 7-methylxanthine (MNXM628; chebi:48991), C6H6N4O2, charge 0, SMILES CN1C=NC2=C1C(=O)NC(=O)N2
- 7-methylxanthosine (MNXM2341; chebi:49310), C11H15N4O6, charge 1, SMILES C[N+]1=CN([C@@H]2O[C@H](CO)[C@@H](O)[C@H]2O)C2=C1C(=O)NC(=O)N2
- H2O (WATER; mnx:WATER), H2O, charge 0, SMILES [H]O[H]

The same reaction in each source database:
- ModelSEED: H2O + 7-Methylxanthosine = H+ + 7-Methylxanthine + beta-D-Ribofuranose

Names: 7-methylxanthosine ribohydrolase; 7-methylxanthosine nucleosidase; N-MeNase; N-methyl nucleosidase; N-methyl nucleoside hydrolase; R07918; methylpurine nucleosidase
EC numbers: 3.2.2.25 (N-methyl nucleosidase)
Source identifiers: ModelSEED rxn15707
MetaNetX MNXR173540
